acetoin degradation (BRENDA pathway; reactions matched in BKMS-react)

- alcohol dehydrogenase (EC 1.1.1.1) [Homo sapiens ADH1A, ADH1B, ADH1C, ADH6, ADH7, ADH5; Mus musculus Adh1, Adh7, Adh5; Saccharomyces cerevisiae S288C ADH1, ADH2, ADH3, ADH4, ADH5, SFA1; Escherichia coli K-12 yiaY, adhE, adhP, eutG, frmA; Arabidopsis thaliana ADH1, At1g22430, At1g22440, At1g32780, At1g64710, At4g22110, At5g24760, At5g42250, ADH2]; (R,R)-butanediol dehydrogenase (EC 1.1.1.4) [Homo sapiens SORD; Saccharomyces cerevisiae S288C BDH1; Bacillus subtilis subsp. subtilis str. 168 bdhA]; glycerol dehydrogenase (EC 1.1.1.6) [Escherichia coli K-12 gldA]; alcohol dehydrogenase [NAD(P)+] (EC 1.1.1.71) [Homo sapiens CBR1; Mus musculus Cbr1]; hydroxypyruvate reductase (EC 1.1.1.81) [Homo sapiens GRHPR; Mus musculus Grhpr; Saccharomyces cerevisiae S288C GOR1; Escherichia coli K-12 ghrA, ghrB; Arabidopsis thaliana HPR2, HPR3]; meso-2,3-butandiol dehydrogenase (EC 1.1.1.B20): (R,R)-butane-2,3-diol + NAD+ = (R)-acetoin + NADH + H+
   note: natural substrates
   ids: KEGG R02946; MetaCyc RR-BUTANEDIOL-DEHYDROGENASE-RXN; SABIO-RK 15100,2802; BRENDA BR26052,BS165092,BS421731
- acetolactate decarboxylase (EC 4.1.1.5) [Bacillus subtilis subsp. subtilis str. 168 alsD]: (2S)-2-hydroxy-2-methyl-3-oxobutanoate = (3R)-3-hydroxybutan-2-one + CO2
   note: natural substrates
   ids: KEGG R02948; MetaCyc ACETOLACTATE-DECARBOXYLASE-RXN; BRENDA BR309,BS1472
-  (EC 1.1.1); diacetyl reductase [(S)-acetoin forming] (EC 1.1.1.304); (R,R)-butanediol dehydrogenase (EC 1.1.1.4) [Homo sapiens SORD; Saccharomyces cerevisiae S288C BDH1; Bacillus subtilis subsp. subtilis str. 168 bdhA]; glycerol dehydrogenase (EC 1.1.1.6) [Escherichia coli K-12 gldA]; (S,S)-butanediol dehydrogenase (EC 1.1.1.76); meso-2,3-butandiol dehydrogenase (EC 1.1.1.B20): (2S,3S)-butane-2,3-diol + NAD+ = (S)-acetoin + NADH + H+
   note: natural substrates
   ids: KEGG R03707; MetaCyc RXN-11034,SS-BUTANEDIOL-DEHYDROGENASE-RXN; SABIO-RK 15123; BRENDA BR36721,BS403045
- pyruvate decarboxylase (EC 4.1.1.1) [Arabidopsis thaliana PDC1, PDC2, PDC3, PDC4]; acetolactate synthase (EC 2.2.1.6) [Saccharomyces cerevisiae S288C ILV2; Escherichia coli K-12 ilvB, ilvG, ilvH, ilvI, ilvM, ilvN; Arabidopsis thaliana ALS; Bacillus subtilis subsp. subtilis str. 168 ilvB, ilvH, alsS]: 2 pyruvate = 2-acetolactate + CO2
   note: TPP-dependent enzymatic reaction (R00014+R03050); TPP-dependent enzymatic reaction (R00014+R04672); natural substrates
   ids: KEGG R00006,R00226; MetaCyc ACETOLACTSYN-RXN; SABIO-RK 6473,749; BRENDA BR37100,BS386675
- acetoin dehydrogenase system (EC 2.3.1.190): acetoin + CoA + NAD+ = acetaldehyde + acetyl-CoA + NADH + H+
   note: natural substrates
   ids: MetaCyc RXN-9718; BRENDA BR49227
- spontaneous reaction (EC 0.0.0.0): 2-acetolactate + oxidized electron acceptor = diacetyl + CO2 + reduced electron acceptor
   note: natural substrates, generic
   ids: BRENDA BR52877
- aldehyde dehydrogenase (NAD+) (EC 1.2.1.3) [Homo sapiens ALDH1A1, ALDH1B1, ALDH3A2, ALDH3B2, ALDH7A1, ALDH9A1, ALDH2; Mus musculus Aldh1a1, Aldh1a7, Aldh1b1, Aldh3a2, Aldh3b2, Aldh3b3, Aldh7a1, Aldh9a1, Aldh2; Saccharomyces cerevisiae S288C ALD2, ALD3, HFD1; Arabidopsis thaliana ALDH22A1, ALDH2B4, ALDH2B7, ALDH2C4, ALDH3F1, ALDH3H1, ALDH3I1, ALDH7B4; Bacillus subtilis subsp. subtilis str. 168 ywdH, aldX, dhaS, aldY]; no enzyme assigned;  (EC 1.1.1); alcohol dehydrogenase (EC 1.1.1.1) [Homo sapiens ADH1A, ADH1B, ADH1C, ADH6, ADH7, ADH5; Mus musculus Adh1, Adh7, Adh5; Saccharomyces cerevisiae S288C ADH1, ADH2, ADH3, ADH4, ADH5, SFA1; Escherichia coli K-12 yiaY, adhE, adhP, eutG, frmA; Arabidopsis thaliana ADH1, At1g22430, At1g22440, At1g32780, At1g64710, At4g22110, At5g24760, At5g42250, ADH2]; L-xylulose reductase (EC 1.1.1.10) [Homo sapiens DCXR; Mus musculus Dcxr]; L-threonine 3-dehydrogenase (EC 1.1.1.103) [Mus musculus Tdh; Escherichia coli K-12 yiaY, tdh; Bacillus subtilis subsp. subtilis str. 168 tdh]; sepiapterin reductase (L-erythro-7,8-dihydrobiopterin forming) (EC 1.1.1.153) [Homo sapiens SPR; Mus musculus Spr]; L-glycol dehydrogenase (EC 1.1.1.185); (S)-carnitine 3-dehydrogenase (EC 1.1.1.254); diacetyl reductase [(R)-acetoin forming] (EC 1.1.1.303) [Saccharomyces cerevisiae S288C BDH2]; diacetyl reductase [(S)-acetoin forming] (EC 1.1.1.304); (R,R)-butanediol dehydrogenase (EC 1.1.1.4) [Homo sapiens SORD; Saccharomyces cerevisiae S288C BDH1; Bacillus subtilis subsp. subtilis str. 168 bdhA]; alcohol dehydrogenase [NAD(P)+] (EC 1.1.1.71) [Homo sapiens CBR1; Mus musculus Cbr1]; (S,S)-butanediol dehydrogenase (EC 1.1.1.76); hydroxypyruvate reductase (EC 1.1.1.81) [Homo sapiens GRHPR; Mus musculus Grhpr; Saccharomyces cerevisiae S288C GOR1; Escherichia coli K-12 ghrA, ghrB; Arabidopsis thaliana HPR2, HPR3]; meso-2,3-butandiol dehydrogenase (EC 1.1.1.B20): (R)-acetoin + NAD+ = diacetyl + NADH + H+
   note: This activity is usually associated with butanediol dehydrogenase activity (EC 1.1.1.4 or EC 1.1.1.76). While the butanediol dehydrogenase activity is reversible, diacetyl reductase activity is irreversible. The product can be either (R)-acetoin |CITS: [10938079]| or (S)-acetoin |CITS: [Ui97][2040298]|, depending on the enzyme. The enzyme from pigeon liver can also accept NADP+ as acceptor |CITS: [4152609]|.; natural substrates
   ids: KEGG R02343,R02855; MetaCyc ACETOINDEHYDROG-RXN,RXN-11036; SABIO-RK 2293; BRENDA BR49222,BS186985
- diacetyl reductase [(S)-acetoin forming] (EC 1.1.1.304); (R,R)-butanediol dehydrogenase (EC 1.1.1.4) [Homo sapiens SORD; Saccharomyces cerevisiae S288C BDH1; Bacillus subtilis subsp. subtilis str. 168 bdhA]; (S,S)-butanediol dehydrogenase (EC 1.1.1.76); meso-2,3-butandiol dehydrogenase (EC 1.1.1.B20): (S)-acetoin + NAD+ = diacetyl + NADH + H+
   note: natural substrates
   ids: KEGG R09078; MetaCyc RXN-11032; BRENDA BR49223
Gene names in square brackets are Swiss-Prot proteins with that EC number.